RPL36: pathway-derived functional interactions
Reactome functional interaction network. Organism: Homo sapiens.

RPL36 acts on [catalysis, same complex, shared input] EEF1A1.
RPL36 acts on [catalysis] EIF2S1, EIF2S2, EIF2S3.
RPL36 acts on and is acted on by [catalysis, same complex, shared input] FAU, RPL10, RPL10A, RPL11, RPL12, RPL13, RPL13A, RPL14, RPL15, RPL17, RPL18, RPL18A, RPL19, RPL21, RPL22, RPL23, RPL23A, RPL24, RPL26, RPL27, RPL27A, RPL28, RPL29, RPL3, RPL30, RPL31, RPL32, RPL34, RPL35, RPL35A, RPL36A, RPL37, RPL37A, RPL38, RPL39, RPL4, RPL41, RPL5, RPL6, RPL7, RPL7A, RPL8, RPL9, RPLP0, RPLP1, RPLP2, RPS10, RPS11, RPS12, RPS13, RPS14, RPS15, RPS15A, RPS16, RPS17, RPS18, RPS19, RPS2, RPS20, RPS21, RPS23, RPS24, RPS25, RPS26, RPS27, RPS27A, RPS28, RPS29, RPS3, RPS3A, RPS4X, RPS4Y1, RPS5, RPS6, RPS7, RPS8, RPS9, RPSA, UBA52.
RPL36 is acted on by [activation] DNAJC3, GRSF1.
RPL36 is acted on by [catalysis, same complex, shared input] SECISBP2.
RPL36 is acted on by [catalysis] SEC11A, SEC11C, SPCS1, SPCS2, SPCS3.
RPL36 is functionally linked, without direction, to [same complex, shared input] CASC3, DDOST, EEFSEC, EIF4A3, EIF4G1, EIF5B, ETF1, GSPT1, GSPT2, IMPACT, MAGOH, MAGOHB, NCBP1, NCBP2, PABPC1, PPP2CA, PPP2R1A, PPP2R2A, RBM8A, RNPS1, RPN1, RPN2, SEC61B, SEC61G, SMG1, SMG5, SMG6, SMG7, SMG8, SMG9, SRP14, SRP19, SRP54, SRP68, SRP72, SRP9, SRPRA, SRPRB, SSR1, SSR2, SSR3, SSR4, TRAM1, UPF1, UPF2, UPF3A, UPF3B.
RPL36 is functionally linked, without direction, to [same complex] EIF2AK4, GCN1.
RPL36 is functionally linked, without direction, to [shared input] DCP1A, EEF2, EIF1AX, PNRC2.